dlat (ZFIN:ZDB-GENE-030131-2921)
GO-CAM causal activity model. Organism: Danio rerio.

Annotated activities:
- dlat acts causally upstream of or within detection of light stimulus involved in visual perception [PMID 7479837]
- dlat acts causally upstream of or within detection of light stimulus [PMID 9667001]
- dlat acts causally upstream of or within pyruvate decarboxylation to acetyl-CoA [PMID 15070761]